L-Serine_biomass (cpd29813) in ModelSEED biochemistry

Formed in:
- L-Seryl-tRNA(Ser) <=> tRNA(Ser) + L-Serine_biomass (rxn31117)
- L-Serine <=> L-Serine_biomass (rxn34278)